Protein: DNMT1 (DNA methyltransferase 1)
Species: Homo sapiens
Database: PhosphoSitePlus regulatory sites
Protein type: Amino Acid Metabolism - cysteine and methionine; Cell development/differentiation; EC 2.1.1.37; METHYLTRANSFERASE; Methyltransferase; Methyltransferase, DNA; Transcription regulation
UniProt: P26358

Modified sites with a known effect (29):
- K142 monomethylation: PRTPRRSkSDGEAKP | function: protein degradation; molecular association, regulation; ubiquitination; phosphorylation | process: cell growth, inhibited | protein binding: CUL4A (induced); L3MBTL3 (induced); PHF20L1 (induced); CUL4B (induced) | PMID 21151116; 21239472; 24492612; 29691401
- S143 phosphorylation: RTPRRSKsDGEAKPE | function: molecular association, regulation; protein stabilization; enzymatic activity, inhibited; methylation | process: carcinogenesis, induced | protein binding: 14-3-3 beta (induced); 14-3-3 gamma (induced); 14-3-3 eta (induced) | note: inhibits K142 methylation; 14-3-3 overexpression results in genome hypomethylation with and cell invasion | PMID 21151116; 26553800
- K148 sumoylation: SKSDGEAkPEPSPSP | function: enzymatic activity, induced | other binding: DNA (induced) | PMID 19450230
- S154 phosphorylation: AKPEPSPsPRITRKS | function: acetylation; protein stabilization; enzymatic activity, induced | process: transcription, altered | note: decreased stability in 154A mutant after treatment with 5'-Aza-2-Deoxycytidine; regulates MRTF-A acetylation | PMID 21565170; 35246513
- K160 acetylation: PSPRITRkSTRQTTI | process: cell cycle regulation | PMID 21947282
- K188 acetylation: QEESERAkSDESIKE | process: cell cycle regulation | PMID 21947282
- K194 sumoylation: AKSDESIkEEDKDQD | function: enzymatic activity, induced | other binding: DNA (induced) | PMID 19450230
- K259 acetylation: PTPKQKLkEEPDREA | process: cell cycle regulation | PMID 21947282
- K366 acetylation: YLDDPDLkYGQHPPD | process: cell cycle regulation | PMID 21947282
- K675 sumoylation: KACKDMVkFGGSGRS | domain zf-CXXC | function: enzymatic activity, induced | other binding: DNA (induced) | PMID 19450230
- S714 phosphorylation: DNIPEMPsPKKMHQG | function: molecular association, regulation; intracellular localization; protein conformation; enzymatic activity, induced | process: carcinogenesis, induced; cell growth, induced; chromatin organization, altered; transcription, inhibited | other binding: DNA (induced) | PMID 32071079; 35402240
- S730 phosphorylation: DNIPEMPsPKKMHQG | function: molecular association, regulation; protein conformation; activity, inhibited | protein binding: RBBP7 (induced) | PMID 28143904
- K739 sumoylation: SWVGEAVkTDGKKSY | function: enzymatic activity, induced | other binding: DNA (induced) | PMID 19450230
- K749 acetylation: GKKSYYKkVCIDAET | process: cell cycle regulation | PMID 21947282
- S878 phosphorylation: QDYARFEsPPKTQPT | domain BAH | function: protein stabilization; molecular association, regulation; enzymatic activity, induced | process: transcription, induced | protein binding: HDAC1 (induced); GATA1 (induced); HDAC2 (induced); Bcl-11A (induced) | other binding: DNA (induced) | PMID 33227819
- K891 acetylation: PTEDNKFkFCVSCAR | process: cell cycle regulation | PMID 21947282
- K957 acetylation: IKLSSPVkRPRKEPV | domain BAH | process: cell cycle regulation | PMID 21947282
- K957 sumoylation: IKLSSPVkRPRKEPV | domain BAH | function: enzymatic activity, induced | other binding: DNA (induced) | PMID 19450230
- K961 acetylation: SPVKRPRkEPVDEDL | domain BAH | process: cell cycle regulation | PMID 21947282
- K975 acetylation: LYPEHYRkYSDYIKG | domain BAH | process: cell cycle regulation | PMID 21947282
- K1054 acetylation: EEAVVDFkAVQGRCT | domain BAH | process: cell cycle regulation | PMID 21947282
- K1111 acetylation: RSPGNKGkGKGKGKG | process: cell cycle regulation; transcription, inhibited | PMID 21947282
- K1113 acetylation: PGNKGKGkGKGKGKP | process: cell cycle regulation; transcription, inhibited | PMID 21947282
- K1115 acetylation: NKGKGKGkGKGKPKS | process: cell cycle regulation; transcription, inhibited | PMID 21947282
- K1117 acetylation: GKGKGKGkGKPKSQA | process: cell cycle regulation; transcription, inhibited | PMID 21947282
- K1135 sumoylation: SEPEIEIkLPKLRTL | function: enzymatic activity, induced | other binding: DNA (induced) | PMID 19450230
- K1349 acetylation: SVVVDDKkFVSNITR | domain DNA_methylase | function: enzymatic activity, inhibited | process: cell cycle regulation | PMID 21947282
- K1415 acetylation: ILRDHICkDMSALVA | domain DNA_methylase | function: enzymatic activity, inhibited | process: cell cycle regulation | PMID 21947282
- K1609 sumoylation: ESASAKIkEEEAAKD | function: enzymatic activity, induced | other binding: DNA (induced) | PMID 19450230
